Candidate Homo sapiens genes, from OCR of the figure and alias matching: MICE, SMAD4, SMAD2, SMAD3

Caption: . Proposed model of the effects of mindin deficiency on cardiac hypertrophy and fibrosis. Mindin deficiency enhances the activation of AKT/GSK3β signalling induced by aortic banding or Ang II infusion, which exacerbates cardiac remodelling. First, the activated AKT/GSK3β signalling pathway promotes hypertrophic marker expression and subsequently results in cardiac hypertrophy. Second, the AKT/GSK3β signalling pathway enhances Smad signalling, increases expression of fibrotic markers and leads to collagen synthesis and fibrosis. Mindin deficiency enhances these AKT-dependent signalling pathways and exacerbates cardiac hypertrophy and fibrosis, which promotes the progression of cardiac remodelling and heart failure. Pharmacological inhibition of AKT/GSK3β signalling rescues both cardiac hypertrophy and fibrosis in Mindin−/− mice in response to hypertrophic stimuli.
Paper: Disruption of mindin exacerbates cardiac hypertrophy and fibrosis. Zhou-Yan Bian, et al. J Mol Med (Berl). ;90(8):895-910. PMC3734934, F6
Pathway figure: Disruption of mindin exacerbates cardiac hypertrophy and fibrosis
